Reaction: O2 + Reduced FMN <-> Riboflavin-5-phosphate + H2O2 (SABIO-RK)
MetaNetX Reaction: MNXR132803

Pseudomonas putida: (S)-mandelate dehydrogenase (EC 1.1.99.31), mdlB (P20932). Source: Role of glycine 81 in (S)-mandelate dehydrogenase from Pseudomonas putida in substrate specificity and oxidase activity (PMID 15311930).
  - O2 + Reduced FMN => Riboflavin-5-phosphate + H2O2; recombinant; pH 7.5, 20 °C; kcat 1.2 ± 0.7 s^-1, Km(O2) 0.0032 M
  - Reduced FMN + O2 => H2O2 + Riboflavin-5-phosphate
  - Reduced FMN + O2 => Riboflavin-5-phosphate + H2O2
  - O2 + Reduced FMN => H2O2 + Riboflavin-5-phosphate
  - O2 + Reduced FMN => Riboflavin-5-phosphate + H2O2